Equation: 3-(all-trans-hexaprenyl)benzene-1,2-diol + S-adenosyl-L-methionine = 2-methoxy-6-(all-trans-hexaprenyl)phenol + S-adenosyl-L-homocysteine + H(+)
Participants:
- 3-(all-trans-hexaprenyl)benzene-1,2-diol [2-hexaprenyl-6-hydroxyphenol]: CHEBI:1107; formula C36H54O2, charge 0; SMILES CC(C)=CCC/C(C)=C/CC/C(C)=C/CC/C(C)=C/CC/C(C)=C/CC/C(C)=C/Cc1cccc(O)c1O
- S-adenosyl-L-methionine [S-adenosyl-L-methionine zwitterion]: CHEBI:59789; formula C15H23N6O5S, charge 1; SMILES C[S+](CC[C@H]([NH3+])C(=O)[O-])C[C@H]1O[C@@H](n2cnc3c(N)ncnc32)[C@H](O)[C@@H]1O
- 2-methoxy-6-(all-trans-hexaprenyl)phenol [2-hexaprenyl-6-methoxyphenol]: CHEBI:1109; formula C37H56O2, charge 0; SMILES COc1cccc(C/C=C(\C)CC/C=C(\C)CC/C=C(\C)CC/C=C(\C)CC/C=C(\C)CCC=C(C)C)c1O
- S-adenosyl-L-homocysteine [S-adenosyl-L-homocysteine zwitterion]: CHEBI:57856; formula C14H20N6O5S, charge 0; SMILES Nc1ncnc2c1ncn2[C@@H]1O[C@H](CSCC[C@H]([NH3+])C(=O)[O-])[C@@H](O)[C@H]1O
- H(+) [hydron]: CHEBI:15378; formula H, charge 1; SMILES [H+]
Reaction SMILES (left to right): CC(C)=CCC/C(C)=C/CC/C(C)=C/CC/C(C)=C/CC/C(C)=C/CC/C(C)=C/CC1=C(O)C(O)=CC=C1.C[S+](CC[C@H]([NH3+])C(=O)[O-])C[C@H]1O[C@@H](N2C=NC3=C2N=CN=C3N)[C@H](O)[C@@H]1O>>COC1=CC=CC(C/C=C(\C)CC/C=C(\C)CC/C=C(\C)CC/C=C(\C)CC/C=C(\C)CCC=C(C)C)=C1O.NC1=NC=NC2=C1N=CN2[C@@H]1O[C@H](CSCC[C@H]([NH3+])C(=O)[O-])[C@@H](O)[C@H]1O.[H+]
Status: approved, chemically balanced.
Specific form of: a 3-(all-trans-polyprenyl)benzene-1,2-diol + S-adenosyl-L-methionine = a 2-methoxy-6-(all-trans-polyprenyl)phenol + S-adenosyl-L-homocysteine + H(+) (RHEA:31411)

Literature: PMID:8703953, PMID:10419476, PMID:26975567

Enzyme classification: EC 2.1.1.222, 2-polyprenyl-6-hydroxyphenol methylase
Gene Ontology function: GO:0102208 2-polyprenyl-6-hydroxyphenol methylase activity
Rhea entry RHEA:50224.
